Curated chemical-gene interactions, Comparative Toxicogenomics Database
Organism: Mus musculus

Effects on cell and tissue processes:
- the compound affects cell cycle, in Erythroid Cells, Cell Line, Tumor (PMID 11463365)

Compound: phosphatidylinositol 4-phosphate (MeSH C037178)
